A KEGG ortholog group

Reactions catalysed
Phthalate 3,4-cis-dihydrodiol + NAD+ <=> 3,4-Dihydroxyphthalate + NADH + H+ (R09228)

Pathways
Polycyclic aromatic hydrocarbon degradation (map00624)
Metabolic pathways (map01100)
Microbial metabolism in diverse environments (map01120)
Degradation of aromatic compounds (map01220)

Modules
Phthalate degradation, phthalate => protocatechuate (M00636)

Functional classification
Dioxygenases [br01602.html] > Dioxygenases in aromatic ring cleavage

This ortholog is phthalate 3,4-cis-dihydrodiol dehydrogenase.
KEGG ortholog K18255
Symbol: phtB
EC: 1.3.1.-

References
Stingley RL et al. Molecular characterization of a phenanthrene degradation pathway in Mycobacterium vanbaalenii PYR-1. Biochem Biophys Res Commun 322:133-46 (2004) doi:10.1016/j.bbrc.2004.07.089
